Slco6c1 (MGI:MGI:1921691)
Organism: Mus musculus
Type: Gene Ontology causal activity model

Annotated activities:
- Slco6c1 acts causally upstream of or within transmembrane transport [sequence orthology: GO_REF:0000008]
- Slco6c1 has transmembrane transporter activity [sequence orthology: GO_REF:0000008]
Other statements:
- Slco6c1 (located in plasma membrane) [sequence orthology: GO_REF:0000008]